Four ErbB receptors
Molecular Targeting Therapy against EGFR Family in Breast Cancer: Progress and Future Potentials. Amaia Eleonora Maennling, et al. Cancers (Basel). 2019 Dec;11(12):1826. PMC6966464, F2

Schematic representation of the four ErbB receptors. The extracellular region of the ErbB receptors EGFR1, ErbB2 (HER2), ErbB3 (HER3) and ErbB4 (HER4) comprises four domains (I–IV). Domains I and III are closely related in sequence, as are domains II and IV. EGFR1 is regulated by peptide ligands, including epidermal growth factor (EGF), transforming growth factor-α (TGF-α), epigen (EP), heparin binding EGF-like growth factor (HB-EGF), betacellulin (BTC) and amphiregulin AR). Activation of the ErbB receptors leads to dimerization, auto- and transphosphorylation of specific tyrosine residues at the C-terminus, recruitment of several intracellular signaling proteins, and subsequent activation of intracellular signaling pathways. (1) The RAS-RAF-MEK-ERK pathway: after receptor activation, the complex formed by growth factor receptor-bound protein 2 (Grb2) and son of sevenless (SOS) binds directly or through association of adapter protein Shc2 to specific tyrosine residues on the receptor. This leads to conformational change in SOS, which can recruit and activate Ras. Ras activates Raf, which further activates extracellular regulated kinases (ERK) mediated through mitogen-activated protein kinases (MAPK) MEK1/2. (2) The JAK–STAT pathway: the binding of SRC induces when JAKs is recruited through the activation of ErbB receptors. This leads to STAT phosphorylation, which is finally translocated to the nucleus and induce the transcription of specific genes. (3) The PLCγ–PKC-CAMK cascade: PLCγ stimulate the production of DAG and IP3 through the activation of PIP2. The binding of DAG and IP3 to the endoplasmic reticulum leads to calcium release and this activate both CaMK and PKC. (4) The PIL3-AKT-mTOR signaling cascade: PI3K phosphorylate the phosphatidylinositol-4,5-bisphosphate (PIP2 ) and this leads to the activation of Akt. This signal transfers to intracellular targets such as caspase 9, mammalian target of rapamycin (mTOR), PTEN and SH2 domain-containing inositol 5′-phosphatase (SHP).

Text mining of the figure suggests these Homo sapiens genes: TGFA, EGF, NRG1, BTC, HBEGF, AR, NRG2, GRB2, SRC, SHC2, ERBB2, ERBB3, ERBB4, PTEN, BAD, MTOR
